Okadaic Acid (part 3 of 3)
Homo sapiens, Comparative Toxicogenomics Database, MeSH D019319

- acetyl-aspartyl-glutamyl-valyl-aspartal inhibits the reaction [Okadaic Acid results in increased cleavage of and results in increased activity of CASP3 protein] (PMID 19084044)
- benzyloxycarbonyl-isoleucyl-glutamyl-threonyl-aspartic acid fluoromethyl ketone inhibits the reaction [Okadaic Acid results in increased cleavage of and results in increased activity of CASP3 protein] (PMID 19084044)
- Okadaic Acid inhibits the reaction [2,4,5,2',4',5'-hexachlorobiphenyl inhibits the reaction [Benzo(a)pyrene results in increased cleavage of CASP3 protein]] (PMID 24954032)
- Okadaic Acid inhibits the reaction [Estradiol inhibits the reaction [Benzo(a)pyrene results in increased cleavage of CASP3 protein]] (PMID 24954032)
- Okadaic Acid inhibits the reaction [hydroquinone results in increased cleavage of CASP3 protein] (PMID 23288922)
- Okadaic Acid inhibits the reaction [Tetrachlorodibenzodioxin inhibits the reaction [Benzo(a)pyrene results in increased cleavage of CASP3 protein]] (PMID 24954032)
- Okadaic Acid results in increased cleavage of and results in increased activity of CASP3 protein (PMID 19084044)
- Okadaic Acid results in increased cleavage of and results in increased activity of CASP7 protein (PMID 19084044)
- acetyl-aspartyl-glutamyl-valyl-aspartal inhibits the reaction [Okadaic Acid results in increased cleavage of and results in increased activity of CASP8 protein] (PMID 19084044)
- benzyloxycarbonyl-isoleucyl-glutamyl-threonyl-aspartic acid fluoromethyl ketone inhibits the reaction [Okadaic Acid results in increased cleavage of and results in increased activity of CASP8 protein] (PMID 19084044)
- Okadaic Acid inhibits the reaction [hydroquinone results in increased cleavage of CASP8 protein] (PMID 23288922)
- Okadaic Acid results in increased cleavage of and results in increased activity of CASP8 protein (PMID 19084044)
- Okadaic Acid inhibits the reaction [hydroquinone results in increased cleavage of CASP9 protein] (PMID 23288922)
- Okadaic Acid results in decreased expression of and results in decreased cleavage of CASP9 protein (PMID 38832940)
- Okadaic Acid results in increased cleavage of and results in increased activity of CASP9 protein (PMID 19084044)
- Okadaic Acid promotes the reaction [CTNNB1 protein binds to CDH1 protein] (PMID 31115591)
- [[1-(5-chloro-2,4-dimethoxyphenyl)-3-(5-methylisoxazol-3-yl)urea affects the activity of CHRNA7 protein] which results in increased uptake of Calcium] inhibits the reaction [CHRNA7 protein results in decreased susceptibility to Okadaic Acid] (PMID 21715663)
- 2-(4-morpholinyl)-8-phenyl-4H-1-benzopyran-4-one inhibits the reaction [[PNU-282987 binds to and results in increased activity of CHRNA7 protein] which results in decreased susceptibility to Okadaic Acid] (PMID 21715663)
- JAK2 protein affects the reaction [[PNU-282987 binds to and results in increased activity of CHRNA7 protein] which results in decreased susceptibility to Okadaic Acid] (PMID 21715663)
- [PNU-282987 binds to and results in increased activity of CHRNA7 protein] inhibits the reaction [Okadaic Acid results in increased expression of GSK3B protein] (PMID 21715663)
- [PNU-282987 binds to and results in increased activity of CHRNA7 protein] inhibits the reaction [Okadaic Acid results in increased expression of GSK3B protein modified form] (PMID 21715663)
- [PNU-282987 binds to and results in increased activity of CHRNA7 protein] inhibits the reaction [Okadaic Acid results in increased phosphorylation of MAPT protein] (PMID 21715663)
- [PNU-282987 binds to and results in increased activity of CHRNA7 protein] which results in decreased susceptibility to Okadaic Acid (PMID 21715663)
- 2-(2-amino-3-methoxyphenyl)-4H-1-benzopyran-4-one inhibits the reaction [[5-iodo-3-(2-azetidinylmethoxy)pyridine binds to and results in increased activity of CHRNB2 protein] which results in decreased susceptibility to Okadaic Acid] (PMID 21715663)
- 2-(4-morpholinyl)-8-phenyl-4H-1-benzopyran-4-one inhibits the reaction [[5-iodo-3-(2-azetidinylmethoxy)pyridine binds to and results in increased activity of CHRNB2 protein] which results in decreased susceptibility to Okadaic Acid] (PMID 21715663)
- [5-iodo-3-(2-azetidinylmethoxy)pyridine binds to and results in increased activity of CHRNB2 protein] inhibits the reaction [Okadaic Acid results in increased expression of GSK3B protein] (PMID 21715663)
- [5-iodo-3-(2-azetidinylmethoxy)pyridine binds to and results in increased activity of CHRNB2 protein] inhibits the reaction [Okadaic Acid results in increased expression of GSK3B protein modified form] (PMID 21715663)
- [5-iodo-3-(2-azetidinylmethoxy)pyridine binds to and results in increased activity of CHRNB2 protein] inhibits the reaction [Okadaic Acid results in increased phosphorylation of MAPT protein] (PMID 21715663)
- [5-iodo-3-(2-azetidinylmethoxy)pyridine binds to and results in increased activity of CHRNB2 protein] which results in decreased susceptibility to Okadaic Acid (PMID 21715663)
- Calcium affects the reaction [[5-iodo-3-(2-azetidinylmethoxy)pyridine binds to and results in increased activity of CHRNB2 protein] which results in decreased susceptibility to Okadaic Acid] (PMID 21715663)
- [Okadaic Acid co-treated with gambierol] results in decreased expression of COMT protein (PMID 19397276)
- Okadaic Acid inhibits the reaction [Daunorubicin results in decreased phosphorylation of CREB1 protein] (PMID 34963561)
- Okadaic Acid promotes the reaction [CTNNB1 protein binds to CTNNBIP1 protein] (PMID 31115591)
- Okadaic Acid promotes the reaction [CTNNB1 protein binds to TCF4 protein] (PMID 31115591)
- Okadaic Acid results in increased activity of and results in decreased phosphorylation of CTNNB1 protein (PMID 31115591)
- Okadaic Acid results in increased expression of and affects the localization of CTNNB1 protein (PMID 31115591)
- CYP1A2 protein results in increased metabolism of and results in increased susceptibility to Okadaic Acid (PMID 26374342)
- Okadaic Acid promotes the reaction [Tetrachlorodibenzodioxin results in increased expression of CYP1B1 mRNA] (PMID 10696073)
- CYP3A4 protein results in decreased susceptibility to Okadaic Acid (PMID 24504163)
- CYP3A4 protein results in increased metabolism of and results in increased hydroxylation of and results in decreased susceptibility to Okadaic Acid (PMID 26374342)
- CYP3A5 protein results in increased metabolism of and results in increased hydroxylation of and results in decreased susceptibility to Okadaic Acid (PMID 26374342)
- Okadaic Acid promotes the reaction [Calcitriol results in decreased expression of CYP7A1 mRNA] (PMID 20371703)
- Okadaic Acid promotes the reaction [lithocholic acid acetate results in decreased expression of CYP7A1 mRNA] (PMID 20371703)
- Okadaic Acid promotes the reaction [[Ionomycin co-treated with Tetradecanoylphorbol Acetate] results in increased expression of and results in increased activity of DNMT1 protein] (PMID 23775084)
- benzyloxycarbonylleucyl-leucyl-leucine aldehyde inhibits the reaction [Okadaic Acid results in increased degradation of ESR1 mRNA] (PMID 15965230)
- Okadaic Acid inhibits the reaction [Linoleic Acids, Conjugated results in decreased phosphorylation of ESR1 protein] (PMID 19800873)
- Okadaic Acid results in increased degradation of and results in decreased expression of ESR1 mRNA (PMID 15965230)
- Okadaic Acid affects the expression of and results in increased phosphorylation of FOXO3 protein (PMID 38832940)
- Okadaic Acid inhibits the reaction [2,4,5,2',4',5'-hexachlorobiphenyl inhibits the reaction [Benzo(a)pyrene results in increased phosphorylation of FOXO3 protein]] (PMID 24954032)
- Okadaic Acid inhibits the reaction [Estradiol inhibits the reaction [Benzo(a)pyrene results in increased phosphorylation of FOXO3 protein]] (PMID 24954032)
- Okadaic Acid inhibits the reaction [Tetrachlorodibenzodioxin inhibits the reaction [Benzo(a)pyrene results in increased phosphorylation of FOXO3 protein]] (PMID 24954032)
- [Okadaic Acid co-treated with gambierol] results in decreased expression of GLO1 protein (PMID 19397276)
- N-(4-methoxybenzyl)-N'-(5-nitro-1,3-thiazol-2-yl)urea inhibits the reaction [Okadaic Acid results in increased expression of GSK3B protein] (PMID 21715663)
- N-(4-methoxybenzyl)-N'-(5-nitro-1,3-thiazol-2-yl)urea inhibits the reaction [Okadaic Acid results in increased expression of GSK3B protein modified form] (PMID 21715663)
- [N-(4-methoxybenzyl)-N'-(5-nitro-1,3-thiazol-2-yl)urea results in decreased activity of GSK3B protein] inhibits the reaction [Okadaic Acid results in increased phosphorylation of MAPT protein] (PMID 21715663)
- [N-(4-methoxybenzyl)-N'-(5-nitro-1,3-thiazol-2-yl)urea results in decreased activity of GSK3B protein] which results in decreased susceptibility to Okadaic Acid (PMID 21715663)
- Okadaic Acid inhibits the reaction [Resveratrol results in decreased phosphorylation of GSK3B protein] (PMID 23292070)
- [Okadaic Acid co-treated with gambierol] affects the expression of HSPB1 protein modified form (PMID 19397276)
- [Okadaic Acid co-treated with gambierol] results in increased expression of HSPB1 protein (PMID 19397276)
- Okadaic Acid results in increased expression of and results in increased phosphorylation of HSPB1 protein (PMID 38832940)
- Okadaic Acid inhibits the reaction [IL1B protein results in decreased phosphorylation of RELA protein] (PMID 11591705)
- Okadaic Acid inhibits the reaction [Tretinoin results in decreased phosphorylation of JUN protein] (PMID 16052510)
- Okadaic Acid promotes the reaction [[Ionomycin co-treated with Tetradecanoylphorbol Acetate] results in increased phosphorylation of MAPK1 protein] (PMID 23775084)
- Okadaic Acid promotes the reaction [[Ionomycin co-treated with Tetradecanoylphorbol Acetate] results in increased phosphorylation of MAPK3 protein] (PMID 23775084)
- Okadaic Acid results in decreased expression of and results in decreased phosphorylation of MAPK3 protein (PMID 38832940)
- Okadaic Acid results in increased phosphorylation of and results in increased activity of MAPK7 protein (PMID 19716839)
- morroniside inhibits the reaction [Okadaic Acid results in increased phosphorylation of MAPT protein] (PMID 26836014)
- [Okadaic Acid co-treated with immunomycin] results in increased phosphorylation of MAPT protein (PMID 7723735)
- [1,25-dihydroxyvitamin D co-treated with Okadaic Acid] promotes the reaction [VDR protein mutant form binds to MED1 protein] (PMID 16059639)
- [Okadaic Acid co-treated with gambierol] results in increased expression of MYH7 protein modified form (PMID 19397276)
- [Tretinoin co-treated with Okadaic Acid] results in decreased activity of NCOR1 protein (PMID 17312396)
- anethole inhibits the reaction [Okadaic Acid results in increased activity of [NFKB1 protein binds to RELA protein]] (PMID 10871845)
- evodiamine inhibits the reaction [Okadaic Acid results in increased activity of NFKB1 protein] (PMID 15710601)
- Fenretinide inhibits the reaction [Okadaic Acid results in increased activity of NFKB1 protein] (PMID 16230421)
- lonafarnib inhibits the reaction [Okadaic Acid results in increased activity of NFKB1 protein] (PMID 15090542)
- Okadaic Acid inhibits the reaction [teriflunomide results in increased activity of [NFKB1 protein binds to RELA protein]] (PMID 9973483)
- pregna-4,17-diene-3,16-dione inhibits the reaction [Okadaic Acid results in increased activity of NFKB1 protein] (PMID 15322087)
- zerumbone inhibits the reaction [Okadaic Acid results in increased activity of [NFKB1 protein binds to RELA protein]] (PMID 16007145)
- Okadaic Acid results in increased expression of and results in decreased cleavage of NFKB2 protein (PMID 38832940)
- [Okadaic Acid co-treated with gambierol] results in decreased expression of NME1 protein (PMID 19397276)
- Okadaic Acid promotes the reaction [Tetradecanoylphorbol Acetate results in decreased activity of NTS protein] (PMID 18313772)
- Okadaic Acid inhibits the reaction [Amiloride promotes the reaction [TNFSF10 protein results in increased cleavage of PARP1 protein]] (PMID 16059913)
- [Okadaic Acid co-treated with gambierol] results in decreased expression of PCBP1 protein (PMID 19397276)
- Okadaic Acid inhibits the reaction [Glucose affects the localization of PDX1 protein] (PMID 11574405)
- [Okadaic Acid co-treated with gambierol] results in decreased expression of PGAM1 protein (PMID 19397276)
- Okadaic Acid inhibits the reaction [Nafenopin results in increased activity of PPARA protein] (PMID 18079279)
- Okadaic Acid results in increased activity of and results in increased stability of PPARA protein (PMID 15178457)
- Okadaic Acid results in decreased expression of and results in increased phosphorylation of PPL protein (PMID 38832940)
- morroniside inhibits the reaction [Okadaic Acid results in increased expression of PPME1 protein] (PMID 26836014)
- Okadaic Acid inhibits the reaction [Amiloride results in decreased phosphorylation of PPP1CA protein] (PMID 16059913)
- morroniside inhibits the reaction [Okadaic Acid results in decreased methylation of and results in increased phosphorylation of and results in decreased activity of [PPP2CA protein binds to PPP2CB protein]] (PMID 26836014)
- Okadaic Acid results in decreased activity of [PPP2CA protein binds to PPP2CB protein] (PMID 26836014)
- [Okadaic Acid results in decreased activity of PPP2CA protein] which results in decreased susceptibility to Dexamethasone (PMID 22205926)
- Okadaic Acid results in decreased methylation of and results in increased phosphorylation of and results in decreased activity of [PPP2CA protein binds to PPP2CB protein] (PMID 26836014)
- [Okadaic Acid co-treated with gambierol] results in decreased expression of PRDX5 protein (PMID 19397276)
- [Okadaic Acid co-treated with gambierol] results in decreased expression of PRDX6 protein (PMID 19397276)
- Okadaic Acid results in decreased expression of and results in increased phosphorylation of PRKAA1 protein (PMID 38832940)
- Okadaic Acid inhibits the reaction [cordycepin results in decreased phosphorylation of PTK2 protein] (PMID 28068557)
- Okadaic Acid inhibits the reaction [Hydrogen Peroxide results in decreased phosphorylation of RB1 protein] (PMID 12621062)
- Okadaic Acid inhibits the reaction [Hydrogen Peroxide results in decreased phosphorylation of RBL1 protein] (PMID 12621062)
- Okadaic Acid inhibits the reaction [Hydrogen Peroxide results in decreased phosphorylation of RBL2 protein] (PMID 12621062)
- evodiamine inhibits the reaction [Okadaic Acid results in increased activity of RELA protein] (PMID 15710601)
- Fenretinide inhibits the reaction [Okadaic Acid results in increased activity of RELA protein] (PMID 16230421)
- lonafarnib inhibits the reaction [Okadaic Acid results in increased activity of RELA protein] (PMID 15090542)
- Okadaic Acid results in increased expression of and affects the localization of RELA protein (PMID 35577138)
- pregna-4,17-diene-3,16-dione inhibits the reaction [Okadaic Acid results in increased activity of RELA protein] (PMID 15322087)
- Okadaic Acid results in increased expression of and results in increased phosphorylation of RPS6 protein (PMID 38832940)
- [Tretinoin co-treated with alpha-Tocopherol co-treated with Okadaic Acid] results in decreased phosphorylation of RXRA protein (PMID 15225641)
- Dehydroepiandrosterone Sulfate inhibits the reaction [SLCO1B1 protein results in increased susceptibility to Okadaic Acid] (PMID 26134461)
- SLCO1B1 protein results in increased susceptibility to Okadaic Acid (PMID 26134461)
- Sulfobromophthalein inhibits the reaction [SLCO1B1 protein results in increased susceptibility to Okadaic Acid] (PMID 26134461)
- Taurocholic Acid inhibits the reaction [SLCO1B1 protein results in increased susceptibility to Okadaic Acid] (PMID 26134461)
- Dehydroepiandrosterone Sulfate inhibits the reaction [SLCO1B3 protein results in increased susceptibility to Okadaic Acid] (PMID 26134461)
- Okadaic Acid inhibits the reaction [SLCO1B3 protein results in increased uptake of cyanoginosin LR] (PMID 26134461)
- SLCO1B3 protein results in increased susceptibility to Okadaic Acid (PMID 26134461)
- Sulfobromophthalein inhibits the reaction [SLCO1B3 protein results in increased susceptibility to Okadaic Acid] (PMID 26134461)
- Taurocholic Acid inhibits the reaction [SLCO1B3 protein results in increased susceptibility to Okadaic Acid] (PMID 26134461)
- [Okadaic Acid co-treated with gambierol] results in increased expression of SOD2 protein (PMID 19397276)
- morroniside inhibits the reaction [Okadaic Acid results in increased phosphorylation of and results in increased activity of SRC protein] (PMID 26836014)
- Okadaic Acid results in increased phosphorylation of and results in increased activity of SRC protein (PMID 26836014)
- Okadaic Acid inhibits the reaction [sodium arsenite results in decreased phosphorylation of and affects the localization of TFE3 protein] (PMID 29945972)
- Okadaic Acid inhibits the reaction [sodium arsenite results in decreased phosphorylation of TFEB protein] (PMID 29945972)
- Okadaic Acid inhibits the reaction [hydroquinone results in increased expression of TNF mRNA] (PMID 23288922)
- Okadaic Acid inhibits the reaction [hydroquinone results in increased expression of TNF protein] (PMID 23288922)
- Okadaic Acid affects the reaction [Estradiol promotes the reaction [Benzo(a)pyrene affects the localization of TP53 protein]] (PMID 24954032)
- Okadaic Acid affects the reaction [Tetrachlorodibenzodioxin promotes the reaction [Benzo(a)pyrene results in increased expression of TP53 protein]] (PMID 24954032)
- Okadaic Acid inhibits the reaction [2,4,5,2',4',5'-hexachlorobiphenyl promotes the reaction [Benzo(a)pyrene affects the localization of TP53 protein]] (PMID 24954032)
- Okadaic Acid inhibits the reaction [Tetrachlorodibenzodioxin promotes the reaction [Benzo(a)pyrene affects the localization of TP53 protein]] (PMID 24954032)
- Okadaic Acid promotes the reaction [2,4,5,2',4',5'-hexachlorobiphenyl promotes the reaction [Benzo(a)pyrene results in increased expression of TP53 protein]] (PMID 24954032)
- [1,25-dihydroxyvitamin D co-treated with Okadaic Acid] results in increased activity of VDR protein mutant form (PMID 16059639)
- Okadaic Acid inhibits the reaction [hydroquinone results in decreased expression of ZFP36 protein] (PMID 23288922)

Effects on cell and tissue processes:
- Okadaic Acid results in decreased actin cytoskeleton organization, in Caco-2 Cells (PMID 30926360)
- [Okadaic Acid affects cytoskeleton organization] which affects actin filament, in Retinal Pigment Epithelium, Cell Line, Cytoskeleton (PMID 35577138)
- Okadaic Acid results in increased actin filament depolymerization, in Liver, Cell Line (PMID 21544917)
- Okadaic Acid results in increased activation of protein kinase B activity, in Prostate, Cell Line, Tumor (PMID 28163245)
- Okadaic Acid results in increased apoptotic DNA fragmentation, in HeLa Cells (PMID 19084044)
- Okadaic Acid inhibits the reaction [2,4,5,2',4',5'-hexachlorobiphenyl inhibits the reaction [Benzo(a)pyrene results in increased apoptotic process]], in Hep G2 Cells (PMID 24954032)
- Okadaic Acid inhibits the reaction [Estradiol inhibits the reaction [Benzo(a)pyrene results in increased apoptotic process]], in Hep G2 Cells (PMID 24954032)
- Okadaic Acid inhibits the reaction [Tetrachlorodibenzodioxin inhibits the reaction [Benzo(a)pyrene results in increased apoptotic process]], in Hep G2 Cells (PMID 24954032)
- Okadaic Acid results in increased apoptotic process, in U937 Cells (PMID 10816077)
- Okadaic Acid results in increased apoptotic process, in Hepatocytes, Cell Line, Tumor (PMID 9637713)
- Okadaic Acid results in increased apoptotic process, in Bone and Bones, Cell Line, Tumor (PMID 9637713)
- Okadaic Acid results in increased apoptotic process, in HeLa Cells (PMID 19084044, 9637713)
- Okadaic Acid results in increased apoptotic process, in Retinal Pigment Epithelium, Cell Line (PMID 35577138)
- Ursodeoxycholic Acid inhibits the reaction [Okadaic Acid results in increased apoptotic process], in Hepatocytes, Cell Line, Tumor (PMID 9637713)
- Ursodeoxycholic Acid inhibits the reaction [Okadaic Acid results in increased apoptotic process], in Bone and Bones, Cell Line, Tumor (PMID 9637713)
- Ursodeoxycholic Acid inhibits the reaction [Okadaic Acid results in increased apoptotic process], in HeLa Cells (PMID 9637713)
- Okadaic Acid inhibits the reaction [Arsenic Trioxide results in decreased cell migration], in HeLa Cells (PMID 25047463)
- Okadaic Acid results in decreased cell migration, in Cell Line, Tumor (PMID 19661304)
- Okadaic Acid inhibits the reaction [hydroquinone results in decreased cellular metabolic process], in U937 Cells (PMID 23288922)
- Okadaic Acid results in decreased cellular metabolic process, in Retinal Pigment Epithelium, Cell Line (PMID 35577138)
- Okadaic Acid results in increased cellular response to xenobiotic stimulus, in COS Cells (PMID 26921727)
- Okadaic Acid affects cytoskeleton organization, in Retinal Pigment Epithelium, Cell Line, Cytoskeleton (PMID 35577138)
- Okadaic Acid results in increased detection of oxidative stress, in Retinal Pigment Epithelium, Cell Line (PMID 35577138)
- [Okadaic Acid results in increased detection of oxidative stress] which results in decreased abundance of Glutathione, in Retinal Pigment Epithelium, Cell Line (PMID 35577138)
- [Okadaic Acid results in increased detection of oxidative stress] which results in decreased activity of CAT protein, in Retinal Pigment Epithelium, Cell Line (PMID 35577138)
- [Okadaic Acid results in increased detection of oxidative stress] which results in increased abundance of Malondialdehyde, in Retinal Pigment Epithelium, Cell Line (PMID 35577138)
- [Okadaic Acid results in increased detection of oxidative stress] which results in increased abundance of Reactive Oxygen Species, in Retinal Pigment Epithelium, Cell Line (PMID 35577138)
- Okadaic Acid promotes the reaction [[Ionomycin co-treated with Tetradecanoylphorbol Acetate] results in increased DNA methylation], in Veins, Blood, T-Lymphocytes, Cells, Cultured (PMID 23775084)
- Okadaic Acid promotes the reaction [INS protein results in increased glucose import], in Subcutaneous Fat, Abdominal, Adipocytes (PMID 29380240)
- Okadaic Acid results in increased glucose import, in Subcutaneous Fat, Abdominal, Adipocytes (PMID 29380240)
- Tacrolimus inhibits the reaction [Okadaic Acid promotes the reaction [INS protein results in increased glucose import]], in Subcutaneous Fat, Abdominal, Adipocytes (PMID 29380240)
- Tacrolimus inhibits the reaction [Okadaic Acid results in increased glucose import], in Subcutaneous Fat, Abdominal, Adipocytes (PMID 29380240)
- Okadaic Acid affects glutathione metabolic process, in Retinal Pigment Epithelium, Cell Line (PMID 35577138)
- [Okadaic Acid affects glutathione metabolic process] which results in decreased abundance of Glutathione, in Retinal Pigment Epithelium, Cell Line (PMID 35577138)
- Okadaic Acid affects lipid catabolic process, in Retinal Pigment Epithelium, Cell Line (PMID 35577138)
- [Okadaic Acid affects lipid catabolic process] which results in increased abundance of Malondialdehyde, in Retinal Pigment Epithelium, Cell Line (PMID 35577138)
- morroniside inhibits the reaction [Okadaic Acid results in increased negative regulation of axonogenesis], in Neurons, Cell Line, Tumor (PMID 26836014)
- Okadaic Acid results in increased negative regulation of axonogenesis, in Neurons, Cell Line, Tumor (PMID 26836014)
- Okadaic Acid inhibits the reaction [cordycepin results in increased negative regulation of cell migration], in Brain, Tumor Cells, Cultured (PMID 28068557)
- Okadaic Acid results in increased negative regulation of cell population proliferation, in Hepatocytes, Cell Line, Tumor (PMID 31926150)
- CYP1A2 protein promotes the reaction [Okadaic Acid results in increased positive regulation of cell death], in Hep G2 Cells (PMID 26374342)
- CYP3A4 protein inhibits the reaction [Okadaic Acid results in increased positive regulation of cell death], in Hep G2 Cells (PMID 26374342)
- CYP3A5 protein inhibits the reaction [Okadaic Acid results in increased positive regulation of cell death], in Hep G2 Cells (PMID 26374342)
- NADP inhibits the reaction [Okadaic Acid results in increased positive regulation of cell death], in Hep G2 Cells (PMID 28414161)
- Okadaic Acid metabolite results in increased positive regulation of cell death, in Hep G2 Cells (PMID 26374342)
- Okadaic Acid results in increased positive regulation of cell death, in MCF-7 Cells (PMID 9582369)
- Okadaic Acid results in increased positive regulation of cell death, in Hep G2 Cells (PMID 26374342, 28414161)
- SOD2 protein inhibits the reaction [Okadaic Acid results in increased positive regulation of cell death], in MCF-7 Cells (PMID 9582369)
- Okadaic Acid results in increased positive regulation of intrinsic apoptotic signaling pathway, in Hepatocytes, Cell Line, Tumor (PMID 31926150)
- Okadaic Acid results in increased positive regulation of NF-kappaB transcription factor activity, in U937 Cells (PMID 9582369)
- Okadaic Acid results in increased positive regulation of NF-kappaB transcription factor activity, in MCF-7 Cells (PMID 9582369)
- SOD2 protein inhibits the reaction [Okadaic Acid results in increased positive regulation of NF-kappaB transcription factor activity], in MCF-7 Cells (PMID 9582369)
- Okadaic Acid results in increased positive regulation of transcription from RNA polymerase II promoter involved in cellular response to chemical stimulus, in COS Cells (PMID 26921727)
- [SLCO1B1 protein results in increased susceptibility to Okadaic Acid] which results in decreased protein serine/threonine phosphatase activity, in HEK293 Cells (PMID 26134461)
- [SLCO1B3 protein results in increased susceptibility to Okadaic Acid] which results in decreased protein serine/threonine phosphatase activity, in HEK293 Cells (PMID 26134461)
- Sulfobromophthalein inhibits the reaction [[SLCO1B1 protein results in increased susceptibility to Okadaic Acid] which results in decreased protein serine/threonine phosphatase activity], in HEK293 Cells (PMID 26134461)
- Sulfobromophthalein inhibits the reaction [[SLCO1B3 protein results in increased susceptibility to Okadaic Acid] which results in decreased protein serine/threonine phosphatase activity], in HEK293 Cells (PMID 26134461)
- Okadaic Acid affects reactive oxygen species metabolic process, in Retinal Pigment Epithelium, Cell Line (PMID 35577138)
- [Okadaic Acid affects reactive oxygen species metabolic process] which results in increased abundance of Reactive Oxygen Species, in Retinal Pigment Epithelium, Cell Line (PMID 35577138)
- Okadaic Acid results in decreased regulation of mitochondrial membrane potential, in Bone and Bones, Cell Line, Tumor (PMID 9637713)
- Ursodeoxycholic Acid inhibits the reaction [Okadaic Acid results in decreased regulation of mitochondrial membrane potential], in Bone and Bones, Cell Line, Tumor (PMID 9637713)
- Okadaic Acid inhibits the reaction [Okadaic Acid results in increased response to oxidative stress], in Bone and Bones, Cell Line, Tumor (PMID 9637713)
- Okadaic Acid results in increased response to oxidative stress, in Bone and Bones, Cell Line, Tumor (PMID 9637713)
- Okadaic Acid results in increased response to oxidative stress, in HeLa Cells (PMID 19084044)
- [Okadaic Acid results in increased response to oxidative stress] which results in decreased abundance of Glutathione, in HeLa Cells (PMID 19084044)
- [NADP results in increased toxin catabolic process] which results in increased metabolism of Okadaic Acid, in Liver, Subcellular Fractions (PMID 28414161)
